EC 3.5.1.2: glutaminase (BRENDA) (part 3 of 10)
Reaction: L-glutamine + H2O = L-glutamate + NH3

Substrates and products (continued):
- L-glutamine + H2O -> L-glutamate + NH3; Rhizobium etli, Sporosarcina pasteurii, Homo sapiens, Rattus norvegicus, Mus musculus, Micrococcus luteus, Micrococcus luteus K-3, Penicillium palitans, Escherichia coli, Aspergillus fumigatus, Aspergillus fumigatus WL002, Aspergillus oryzae, Aspergillus oryzae NRRL 32567, Streptomyces sp., Aspergillus flavus, Helicobacter pylori, Helicobacter pylori ATCC 43504, Bacillus cereus, Bacillus cereus LC13, Geobacillus thermodenitrificans, Geobacillus thermodenitrificans NG80-2 [Huerta-Saquero 2004, Klein 2002, Castell 2004, Kenny 2003, Buschdorf 2006, Romero-Gomez 2004, Masson 2006, Romero-Gomez 2005, Marquez 2006, Yano 2006, Roberg 2010, Ali 2009, Hu 2010, Prokop 2009, Dutta 2015, Bazaraa 2016, Desai 2016, Abu-Tahon 2019, Maggi 2015, More 2018, Shah 2019]
- L-glutamine + H2O -> L-glutamate + NH3 (100% activity); Bacillus cereus, Bacillus cereus MTCC 1305, Bacillus amyloliquefaciens, Bacillus amyloliquefaciens Y-9 [Singh 2013, Ye 2013]
- L-glutamine + H2O -> L-glutamate + NH3 (assay at pH 8); Rattus norvegicus [Kaufmann 2008]
- L-glutamine + H2O -> L-glutamate + NH3 (best substrate); Stenotrophomonas maltophilia, Stenotrophomonas maltophilia NYW-81 [Wakayama 2005]
- L-glutamine + H2O -> L-glutamate + NH3 (pH 7.2, 30°C); Pseudomonas aeruginosa [Soda 1972]
- L-glutamine + H2O -> L-glutamate + NH3 (preferred substrate); Bacillus sp. (in: Bacteria), Bacillus sp. (in: Bacteria) LKG-01 [Kumar 2012]
- L-glutamine + H2O -> L-glutamate + NH3 (specifc for L-glutamine); Limosilactobacillus reuteri [Jeon 2009]
- L-glutamine + H2O -> L-glutamate + NH3 (strictly specific to L-glutamine); Micrococcus luteus [Yoshimune 2010]
- L-glutamine + H2O -> L-glutamate + NH3 (the glutamate bindig pocket of the enzyme involves Glu381 and Tyr249, structure overview); Homo sapiens [DeLaBarre 2011]
- L-glutamine + H2O -> L-glutamic acid + NH3; Triticale sp., Escherichia coli, Bacillus subtilis, Bacillus subtilis 168, Escherichia coli W3110 / ATCC 27325, Anabaena sp., Synechocystis sp. PCC 6803 [Sidel'nikova 2001, Brown 2008, Zhou 2008a, Zhou 2008b]
- L-glutamine + NH2OH -> ? (10.3% of the activity with L-glutamine and H2O as co-substrate); Sporosarcina pasteurii [Klein 2002]
- L-glutaminyl-L-asparagine + H2O -> ?; Bacillus sp. (in: Bacteria), Bacillus sp. (in: Bacteria) LKG-01 [Kumar 2012]
- L-isoglutamine + H2O -> ?; Canis lupus familiaris [Roberts 1960]
- L-Leu-Ala-Asn + H2O -> L-Leu-Ala-Asp + NH3; Aspergillus sojae [Ito 2013]
- L-Leu-Gln-Gly + H2O -> L-Leu-Glu-Gly + NH3; Aspergillus sojae [Ito 2013]
- L-Leu-Gly-Asn + H2O -> L-Leu-Gly-Asp + NH3; Aspergillus sojae [Ito 2013]
- L-Pro-Leu-Gly-Asn + H2O -> L-Pro-Leu-Gly-Asp + NH3; Aspergillus sojae [Ito 2013]
- L-Pro-Leu-Gly-Gln + H2O -> L-Pro-Leu-Gly-Glu + NH3; Aspergillus sojae [Ito 2013]
- L-theanine + H2O -> L-glutamate + ethylamine; Pseudomonas aeruginosa [Oshima 1976]
- L-theanine + H2O -> L-glutamate + ethylamine (71% activity); Pseudomonas aeruginosa [Soda 1972]
- nitrocefin + H2O -> (2R)-2-{(R)-carboxy[2-(thiophen-2-yl)acetamido]methyl}-5-[(E)-2-(2,4-dinitrophenyl)ethenyl]-3,6-dihydro-2H-1,3-thiazine-4-carboxylic acid; Escherichia coli, Escherichia coli W3110 / ATCC 27325 [Brown 2008]
- succinamate + H2O -> ?; Mus musculus [Jaisson 2009]

Metals and ions:
- equivalent activities in absence and the presence of 3 M NaCl; Micrococcus luteus [Chantawannakul 2003]
- no effect with NaCl, no significant alteration with KCl, MgCl2, MnCl2, CaCl2 and NH4Cl; Sporosarcina pasteurii [Klein 2002]
- not influenced by Mg2+, Zn2+, and Ni2+; Bacillus amyloliquefaciens [Ye 2013]
- the enzyme from strain RIB40 is salt-tolerant, while the enzyme from strain MA-27-IM is salt-sensitive; Aspergillus oryzae [Masuo 2005]
- the enzyme is not affected by NiCl2 at 1 mM; Stenotrophomonas maltophilia [Wakayama 2005]
- the enzyme is salt-tolerant, the C-terminally serine protease-cleaved enzyme fragment shows higher salt tolerance than the full-length enzyme, the N-terminal domain has abundant glutamic acid residues on its surface, which may explain its salt-tolerant mechanism; Micrococcus luteus [Yoshimune 2004]
- the enzyme is salt-tolerant, the C-terminally truncated enzyme shows higher salt tolerance than the full-length enzyme, the N-terminal domain has abundant glutamic acid residues on its surface, which may explain its salt-tolerant mechanism; Micrococcus luteus [Yoshimune 2006]
- arsenate (50 mM, 800% of the relative activity without addition); Sporosarcina pasteurii [Klein 2002]
- Ca2+ (0.5-1.0 mM, 2fold activation of NEM-insensitive enzyme); Rattus norvegicus [Kvamme 1979]
- chloride (competes with phosphate for binding to the catalytic Ser291, at high concentration (500 mM NaCl) it can dislodge phosphate from its site and shift the protein equilibrium to lower-order oligomers); Homo sapiens [Cassago 2012]
- Cl- (1 mM, markedly activates the enzyme); Triticale sp. [Sidel'nikova 2001]
- K+ (110% activity at 1 mM); Bacillus amyloliquefaciens [Ye 2013]
- K+ (139.43% activity at 100 mM); Bacillus cereus [Singh 2013]
- K+ (5 mM, 113% of initial activity); Bacillus cereus [More 2018]
- KCl (2 M, 1.4fold activation); Micrococcus luteus [Nandakumar 1999]
- KCl (25% activation at 1 mM); Stenotrophomonas maltophilia [Wakayama 2005]
- Na+ (1 mol/l: 2fold activity); Synechocystis sp. PCC 6803 [Zhou 2008b]
- Na+ (10 mM, 129% of initial activity); Aspergillus flavus [Abu-Tahon 2019]
- Na+ (120.35% activity at 100 mM); Bacillus cereus [Singh 2013]
- Na+ (5 mM, 114% of initial activity); Bacillus cereus [More 2018]
- NaBr (0.25 M, 1.2-1.3fold activation); Micrococcus luteus [Nandakumar 1999]
- NaCl (5%, increases activity almost 2fold); Lacticaseibacillus rhamnosus [Weingand-Ziade 2003]
- NaCl (75% of the original activity in the presence of 15-30% NaCl); Penicillium palitans [Ali 2009]
- NaCl (8-16%, maximal activity of glutaminase I, no effect of glutaminase II); Micrococcus luteus [Moriguchi 1994]
- NaCl (enhances activity at 1-20% w/v, but reduces activity by 30% at 25% w/v, optimal at 1%); Bacillus sp. (in: Bacteria) [Kumar 2012]
- NaCl (enzyme is salt-tolerant as the relative activity displays 110% in the condition of 5% NaCl and remains over 50% in the presence of 20% NaCl); Limosilactobacillus reuteri [Jeon 2009]
- NaCl (enzyme retains 40% of its activity in the presence of 15% NaCl, which is about 2fold higher than the activity of glutaminase from Aspergillus oryzae); Weissella cibaria [Thongsanit 2009]
- NaCl (optimum concentration 2%); Streptomyces sp. [Desai 2016]
- NaCl (salt-tolerant, 110% relative activity under 5% NaCl, 50% activity at 15% (w/v) concentration, over 50% activity with presence of 20% NaCl); Limosilactobacillus reuteri [Jeon 2010]
- NaCl (the enzyme is salt-tolerant, over 86% of maximal activity at 16% NaCl, no effect at 1 mM); Stenotrophomonas maltophilia [Wakayama 2005]
- NaF (0.25 M, 1.2-1.3fold activation); Micrococcus luteus [Nandakumar 1999]
- NaI (0.25 M, 1.2-1.3fold activation); Micrococcus luteus [Nandakumar 1999]
- NH4+ (Ka 1 mM); Rhizobium etli [Huerta-Saquero 2004]
- phosphate (50 mM, 900% of the relative activity without addition); Sporosarcina pasteurii [Klein 2002]
- phosphate (activates the enzyme in vivo in tumor cells at 100 mM); Homo sapiens [Perez-Gomez 2005]
- phosphate (induces association to form active tetramers); Rattus norvegicus [Kenny 2003]
- phosphate (no activity without phosphate, max. activity at 60 mM K3PO4); Anabaena sp. [Zhou 2008a]
- phosphate (phosphate-activated glutaminase isozyme); Homo sapiens [Romero-Gomez 2004, Romero-Gomez 2005, Marquez 2006]
- PO43- (143.13% activity at 100 mM); Bacillus cereus [Singh 2013]
- PO43- (activity increases with the increase of the concentration of the ion); Triticale sp. [Sidel'nikova 2001]
- sulfate (50 mM, 700% of the relative activity without addition); Sporosarcina pasteurii [Klein 2002]

Activators (+):
- strong stimulation of glutaminase subunit TrpG activity by the associated synthase subunit TrpE within the glutamine amidotransferase, GATase, enzyme complex; Thermotoga maritima [List 2012]
- 1,10-phenanthroline (slight activation); Escherichia coli [Hartman 1971]
- 2-mercaptoethanol (138.22% activity at 100 mM); Bacillus cereus [Singh 2013]
- angiotensin II (activates); Homo sapiens [Romero-Gomez 2005]
- ATP (activates enzyme from mesenteric lymph nodes); Rattus norvegicus [Ardawi 1984]
- ATP (activates only in presence of NH4+ or HCO3-); Rattus norvegicus [McGivan 1980]
- ATP (enhances activity); Rattus norvegicus [Nelson 1992]
- citrate (enhances activity); Rattus norvegicus [Nelson 1992]
- CTP (activates enzyme from mesenteric lymph nodes); Rattus norvegicus [Ardawi 1984]
- cysteine (128.15% activity at 100 mM); Bacillus cereus [Singh 2013]
- D-fructose 6-phosphate (activates enzyme from mesenteric lymph nodes); Rattus norvegicus [Ardawi 1984]
- D-glucose 6-phosphate (activates enzyme from mesenteric lymph nodes); Rattus norvegicus [Ardawi 1984]
- dithiothreitol (125.13% activity at 100 mM); Bacillus cereus [Singh 2013]
- dithiothreitol (slight activation); Escherichia coli [Hartman 1971]
- EDTA (slight activation); Escherichia coli [Hartman 1971]
- Epidermal growth factor (kidney-type glutaminase activity in cells is stimulated by EGF); Homo sapiens [Thangavelu 2012]
- glucagon (activates); Homo sapiens [Romero-Gomez 2005]
- glutathione (129.32% activity at 100 mM); Bacillus cereus [Singh 2013]
- glyoxylate (50 mM, increasing enzyme activity by 30%); Rhizobium etli [Huerta-Saquero 2004]
- GTP (activates enzyme from mesenteric lymph nodes); Rattus norvegicus [Ardawi 1984]
- HCO3- (activates); Rattus norvegicus [McGivan 1980]
- ITP (activates enzyme from mesenteric lymph nodes); Rattus norvegicus [Ardawi 1984]
- L-ascorbic acid (128.23% activity at 100 mM); Bacillus cereus [Singh 2013]
- L-glutamine (enhanced enzyme activity in jejunal mucosa); Rattus norvegicus [Kaufmann 2008]
- Lactate (enhances activity); Rattus norvegicus [Nelson 1992]
- Leu (activates enzyme from mesenteric lymph nodes, 50% activation at 0.6 mM); Rattus norvegicus [Ardawi 1984]
- malate (enhances activity); Rattus norvegicus [Nelson 1992]
- NaCl (2.5%, 130% of initial activity, 10%, 109% of initial activity); Aspergillus oryzae [Bazaraa 2016]
- NH4+; Rattus norvegicus [Kovacevic 1979]
- NH4+ (activates); Homo sapiens, Rattus norvegicus [Snodgrass 1984, McGivan 1980]
- NH4+ (addition of phosphate results in dimerization and activation); Rattus norvegicus [Morehouse 1981]
- NH4+ (enzyme from mesenteric lymph nodes, 50% activation at 5 mM); Rattus norvegicus [Ardawi 1984]
- NH4+ (no effect); Rattus norvegicus [Michalik 1992]
- NH4+ (required as an obligatory activator); Rattus norvegicus [Patel 1984]
- oxaloacetate (50 mM, increasing enzyme activity by 30%); Rhizobium etli [Huerta-Saquero 2004]
- phosphate; Rattus norvegicus, Mus musculus [Morehouse 1981, Michalik 1992, Maity 1999]
- phosphate (100 mM, maximal activation and dimerization of the enzyme); Rattus norvegicus [Haser 1985]
- phosphate (activates); Rattus norvegicus, Sus scrofa, Homo sapiens, Mus musculus [Kvamme 1985, Snodgrass 1984, Campos 1998, Nelson 1992, Newcomb 1998]
- phosphate (dependent on); Rattus norvegicus [Heini 1987, Haser 1985, Patel 1984, Ardawi 1984, Kovacevic 1979]
- phosphate (homogenate protein of SH-SY5Y cells: without phosphate about 12% L-glutamine hydrolysis at 150 mM 119 nmol/min, at 0 mM 14 nmol/min, soluble and membrane-associated enzyme forms are phosphate-activated, but without phosphate about 25% activity remains compared to the addition of 150 mM phosphate. In the brain protein fraction no L-glutamine hydrolysis is found without phosphate. N-PAG in whole cell homogenates in mitochondrial buffer is activated by high concentrations of phosphate, showing hyperbolic kinetics with a Ka of ca. 41 mM); Homo sapiens [Roberg 2010]
- phosphate (structure-based phosphate activation mechanism of GAC and GLS1/KGA, introducing the tetramerization-induced lifting of a gating loop essential for the phosphate-dependent activation process, overview. Phosphate binds inside the catalytic pocket rather than at the oligomerization interface. Phosphate also mediates substrate entry by competing with glutamate. GLS1/KGA is as effective as GLS2/LGA, but presents an eightfold gain in efficiency at 50 mM phosphate, with kcat-app/Km-app of 0.4 mM/s and 17.6 mM/s, respectively. One ion bound per monomer, buried inside the highly positive active site where it makes polar contacts with Ser291, Asn340 and Tyr471, and two water molecules); Homo sapiens [Cassago 2012]
- phosphoenolpyruvate (activates enzyme from mesenteric lymph nodes, 50% activation at 0.2 mM); Rattus norvegicus [Ardawi 1984]
- sulfate (activates); Rattus norvegicus [Nelson 1992]
- sulfate (activates enzyme from mesenteric lymph nodes); Rattus norvegicus [Ardawi 1984]
- Tris (activates Mglu by approximately 6fold at pH 7.5); Micrococcus luteus [Yoshimune 2010]

Inhibitors (-):
- activity is not significantly impaired with 2-oxoglutarate, pyruvate, succinate and citrate, no inhibition with L-glutamate, NH4+ and L-aspartate; Sporosarcina pasteurii [Klein 2002]
- bis(diphenylarsine)oxide causes no siginficant changes in GAC levels and PAG activities. Methylated inorganic arsenics dimethylarsinic acid, dimethylarsinous acid, and phenyldimethylarsine oxide show no effects on GAC levels and PAG activities. And both glutathione-conjugated diphenylarsinic acid and triphenylarsine had no significant suppressive effects on the GAC levels and PAG activity; Homo sapiens [Kita 2009]
- no inhibited by glutamate; Rhizobium etli [Huerta-Saquero 2004]
- no inhibition by 2-mercaptomethanol and iodoacetate; Penicillium palitans [Ali 2009]
- no inhibition by HgCl2; no inhibition by p-chloromercuribenzoate; Pseudomonas aeruginosa [Soda 1972]
- not inhibited by EDTA; Bacillus cereus [Singh 2013]
- phenylmethylsulfonyl fluoride, sodium azide, ethylenediaminetetraacetic acid and N-acetylimidazole have no effect on enzyme; Bacillus cereus [More 2018]
- (2R)-1-(2-formyl-3,6-dihydroxy-5-methoxycyclohexa-1,4-dien-1-yl)tridecan-2-yl acetate; Homo sapiens [Lee 2014]
- (2R)-1-(2-hydroxy-5-methoxy-3,6-dioxocyclohexa-1,4-dien-1-yl)pentadecan-2-yl acetate; Homo sapiens [Lee 2014]
- (2R)-1-(2-hydroxy-5-methoxy-3,6-dioxocyclohexa-1,4-dien-1-yl)tridecan-2-yl acetate; Homo sapiens [Lee 2014]
- (2R)-1-(3,6-dihydroxy-5-methoxycyclohexa-1,4-dien-1-yl)tridecan-2-yl acetate; Homo sapiens [Lee 2014]
- (2R)-1-(5-methoxy-3,6-dioxocyclohexa-1,4-dien-1-yl)pentadecan-2-yl acetate; Homo sapiens [Lee 2014]
- (2R)-1-(5-methoxy-3,6-dioxocyclohexa-1,4-dien-1-yl)tridecan-2-yl acetate; Homo sapiens [Lee 2014]
- (2R)-1-[3-(acetyloxy)-6-hydroxy-5-methoxycyclohexa-1,4-dien-1-yl]pentadecan-2-yl acetate; Homo sapiens [Lee 2014]
- (2R)-1-[3-(acetyloxy)-6-hydroxy-5-methoxycyclohexa-1,4-dien-1-yl]tridecan-2-yl acetate; Homo sapiens [Lee 2014]
- (2S)-1-(5-methoxycyclohexa-1,4-dien-1-yl)heptan-2-ol; Homo sapiens [Lee 2014]
- (2S)-2-amino-6-imino-5-oxohexanoic acid; Homo sapiens [Shukla 2012]
- 1,2-naphthoquinone 4-sulfonate; Canis lupus familiaris [Roberts 1960]
- 1,4-Naphthoquinone; Canis lupus familiaris [Roberts 1960]
- 1-amino-8-naphthol-2,4-disulfonic acid (weak); Canis lupus familiaris [Roberts 1960]
- 2,2-dimethyl-5-[4-(methylsulfanyl)phenyl]-2,3,5,6-tetrahydrobenzo[a]phenanthridin-4(1H)-one (97% inhibition at 0.05 mM); Mus musculus [Katt 2012]
- 2,2-dimethyl-5-[4-(naphthalen-1-yl)phenyl]-2,3,5,6-tetrahydrobenzo[a]phenanthridin-4(1H)-one (97% inhibition at 0.05 mM); Mus musculus [Katt 2012]
- 2,2-dimethyl-5-[4-(propan-2-yl)phenyl]-2,3,5,6-tetrahydrobenzo[a]phenanthridin-4(1H)-one (91% inhibition at 0.05 mM); Mus musculus [Katt 2012]
- 2,4-dinitro-1-naphthol-7-sulfonic acid (i.e. flavianic acid); Canis lupus familiaris [Roberts 1960]
- 2-bromo-4-(2,2-dimethyl-4-oxo-1,2,3,4,5,6-hexahydrobenzo[a]phenanthridin-5-yl)-6-methoxyphenyl acetate (84% inhibition at 0.05 mM); Mus musculus [Katt 2012]
- 2-hydroxy-5-methoxy-3-tridecylcyclohexa-2,5-diene-1,4-dione; Homo sapiens [Lee 2014]
- 2-methoxy-6-pentadecylcyclohexa-2,5-diene-1,4-dione; Homo sapiens [Lee 2014]
- 2-methoxy-6-tridecylcyclohexa-2,5-diene-1,4-dione; Homo sapiens [Lee 2014]
- 2-methyl-5-[(7Z)-pentadec-7-en-1-yl]cyclohexa-1,4-diene-1,3-diol; Homo sapiens [Lee 2014]
- 2-methyl-5-[(7Z)-tridec-7-en-1-yl]cyclohexa-1,4-diene-1,3-diol; Homo sapiens [Lee 2014]
- 2-oxoglutarate (competitive inhibition); Rhizobium etli [Huerta-Saquero 2004]
- 2-oxoglutarate (enzyme from mesenteric lymph nodes); Rattus norvegicus [Ardawi 1984]
- 2-phenyl isoindolin-1-one; Mus musculus [Thomas 2013]
- 2-phenylbenzo[d] isoxazol-3(2H)-one; Mus musculus [Thomas 2013]
- 2-phenylbenzo[d]isothiazol-3(2H)-one; Mus musculus [Thomas 2013]
- 3-[(2S)-2-hydroxypentadecyl]-5-methoxycyclohexa-2,5-dien-1-ol; Homo sapiens [Lee 2014]
- 4-hydroxy-2-methoxy-6-(2-oxopentadecyl)cyclohexa-2,5-dien-1-yl acetate; Homo sapiens [Lee 2014]
- 5,5'-(sulfanediyldiethane-2,1-diyl)bis(1,3,4-thiadiazol-2-amine); Homo sapiens [Shukla 2012]
- 5-(3-bromo-4,5-dimethoxyphenyl)-2,2-dimethyl-2,3,5,6-tetrahydrobenzo[a]phenanthridin-4(1H)-one (complete inhibition at 0.05 mM); Mus musculus [Katt 2012]
- 5-(3-bromo-4-(dimethylamino)phenyl)-2,2-dimethyl-2,3,5,6-tetrahydrobenzo[a]phenanthridin-4(1H)-one; Mus musculus [Katt 2012]
- 5-(3-chloro-4,5-dimethoxyphenyl)-2,2-dimethyl-2,3,5,6-tetrahydrobenzo[a]phenanthridin-4(1H)-one (88% inhibition at 0.05 mM); Mus musculus [Katt 2012]
- 5-(4-tert-butylphenyl)-2,2-dimethyl-2,3,5,6-tetrahydrobenzo[a]phenanthridin-4(1H)-one (99% inhibition at 0.05 mM); Mus musculus [Katt 2012]
- 5-[(6Z)-13-(3,5-dihydroxy-4-methylcyclohexa-1,4-dien-1-yl)tridec-6-en-1-yl]-2-methylbenzene-1,3-diol; Homo sapiens [Lee 2014]
- 5-[(6Z)-13-(3,5-dihydroxy-4-methylcyclohexa-1,4-dien-1-yl)tridec-6-en-1-yl]benzene-1,3-diol; Homo sapiens [Lee 2014]
- 5-[(6Z)-13-(3-hydroxy-5-methoxycyclohexa-1,4-dien-1-yl)tridec-6-en-1-yl]benzene-1,3-diol; Homo sapiens [Lee 2014]
- 5-[(7Z)-13-(3-hydroxy-5-methoxyphenyl)tridec-7-en-1-yl]-2-methylcyclohexa-1,4-diene-1,3-diol; Homo sapiens [Lee 2014]
- 5-[(7Z)-15-(3-hydroxy-5-methoxyphenyl)pentadec-7-en-1-yl]-2-methylcyclohexa-1,4-diene-1,3-diol; Homo sapiens [Lee 2014]
- 5-[(7Z)-pentadec-7-en-1-yl]cyclohexa-1,4-diene-1,3-diol; Homo sapiens [Lee 2014]
- 5-[(7Z)-tridec-7-en-1-yl]cyclohexa-1,4-diene-1,3-diol; Homo sapiens [Lee 2014]
- 5-[(8Z)-15-(3,5-dihydroxy-4-methylcyclohexa-1,4-dien-1-yl)pentadec-8-en-1-yl]-2-methylbenzene-1,3-diol; Homo sapiens [Lee 2014]
- 5-[(8Z)-15-(3,5-dihydroxy-4-methylcyclohexa-1,4-dien-1-yl)pentadec-8-en-1-yl]benzene-1,3-diol; Homo sapiens [Lee 2014]
- 5-[(8Z)-15-(3-hydroxy-5-methoxycyclohexa-1,4-dien-1-yl)pentadec-8-en-1-yl]benzene-1,3-diol; Homo sapiens [Lee 2014]
- 5-[14-(3-hydroxy-5-methoxycyclohexa-1,4-dien-1-yl)tetradecyl]benzene-1,3-diol; Homo sapiens [Lee 2014]
- 5-[3-bromo-4-(dimethylamino)phenyl]-2,2-dimethyl-2,3,5,6-tetrahydrobenzo[a]phenanthridin-4(1H)-one; Homo sapiens [Shukla 2012]
- 5-[3-bromo-4-(dimethylamino)phenyl]-2,2-dimethyl-2,3,5,6-tetrahydrobenzo[a]phenanthridin-4(1H)-one (95% inhibition at 0.05 mM); Mus musculus [Katt 2012]
- 5-[4-(diethylamino)phenyl]-2,2-dimethyl-2,3,5,6-tetrahydrobenzo[a]phenanthridin-4(1H)-one (96% inhibition at 0.05 mM); Mus musculus [Katt 2012]
- 5-[4-(dimethylamino)phenyl]-2,2-dimethyl-2,3,5,6-tetrahydrobenzo[a]phenanthridin-4(1H)-one (59% inhibition at 0.05 mM); Mus musculus [Katt 2012]
- 5-[5-[(phenylacetyl)amino]-1,3,4-thiadiazol-2-yl]-N-[2-(4-phenylpiperidin-1-yl)ethyl]pentanamide; Homo sapiens [Shukla 2012]
- 5-[5-[(phenylacetyl)amino]-1,3,4-thiadiazol-2-yl]-N-[2-(piperidin-1-yl)ethyl]pentanamide; Homo sapiens [Shukla 2012]
- 5-[5-[(phenylacetyl)amino]-1,3,4-thiadiazol-2-yl]-N-[2-(pyrrolidin-1-yl)ethyl]pentanamide; Homo sapiens [Shukla 2012]
- 5-[5-[(phenylacetyl)amino]-1,3,4-thiadiazol-2-yl]-N-[4-(trifluoromethyl)benzyl]pentanamide; Homo sapiens [Shukla 2012]
- 6-diazo-5-oxo-L-norleucine; Acinetobacter glutaminasificans, Escherichia coli, Pseudomonas chlororaphis subsp. aurantiaca, Micrococcus luteus, Rattus norvegicus, Bacillus subtilis, Mus musculus, Homo sapiens [Holcenberg 1985, Hartman 1971, Lebedeva 1995, Yano 2006, Holten 2008, Brown 2008, Katt 2012, Lee 2014]
- 6-diazo-5-oxo-L-norleucine (10 mM, strongly inhibited, 80% inhibition, especially more strongly with a progress of purification steps); Limosilactobacillus reuteri [Jeon 2010]
- 6-diazo-5-oxo-L-norleucine (active site inhibitor, about 53% inhibition at about 1 mM); Homo sapiens [Thangavelu 2014]
- 6-diazo-5-oxo-L-norleucine (blockade of PAG, avoids the toxic effects of Gln accumulation in the brain); Homo sapiens [Romero-Gomez 2005]

References:
[Heini 1987] Heini, H.G.; Gebhardt, R.; Brecht, A.; Mecke, D. Purification and characterization of rat liver glutaminase (1987), Eur. J. Biochem., 162, 541-546.
[Kvamme 1985] Kvamme, E.; Torgner, I.A.A.; Svenneby, G. Glutaminase from mammalian tissues (1985), Methods Enzymol., 113, 241-256.
[Holcenberg 1985] Holcenberg, J.S. Glutaminase from Acinetobacter glutaminsificans (1985), Methods Enzymol., 113, 257-263.
[Haser 1985] Haser, W.G.; Shaphiro, R.A.; Curthoys, N.P. Comparison of the phosphate-dependent glutaminase obtained from rat brain and kidney (1985), Biochem. J., 229, 399-408.
[Patel 1984] Patel, M.; McGivan, J.D. Partial purification and properties of rat liver glutaminase (1984), Biochem. J., 220, 583-590.
[Snodgrass 1984] Snodgrass, P.J.; Lund, P. Allosteric properties of phosphate-activated glutaminase of human liver mitochondria (1984), Biochim. Biophys. Acta, 798, 21-27.
[Ardawi 1984] Ardawi, M.S.M.; Newsholme, E.A. Intracellular localization and properties of phosphate-dependent glutaminase in rat mesenteric lymph nodes (1984), Biochem. J., 217, 289-296.
[Morehouse 1981] Morehouse, R.F.; Curthoys, N.P. Properties of rat renal phosphate-dependent glutaminase coupled to Sepharose. Evidence that dimerization is essential for activation (1981), Biochem. J., 193, 709-716.
[McGivan 1980] McGivan, J.D.; Lacey, J.H.; Joseph, S.K. Localization and some properties of phosphate-dependent glutaminase in disrupted liver mitochondria (1980), Biochem. J., 192, 537-542.
[Kvamme 1979] Kvamme, E.; Olsen, B.E. Evidence for two species of mammalian phosphate-activated glutaminase having different regulatory properties (1979), FEBS Lett., 107, 33-36.
[Kovacevic 1979] Kovacevic, Z.; Breberina, M.; Pavlovic, M.; Bajin, K. Molecular form and kinetic properties of phosphate-dependent glutaminase in the mitochondria isolated from the kidneys of normal and acidotic rats (1979), Biochim. Biophys. Acta, 567, 216-224.
[Oshima 1976] Oshima, M.; Yamamoto, T.; Soda, K. Further characterization of glutaminase isoenzymes from Pseudomonas aeruginosa (1976), Agric. Biol. Chem., 40, 2251-2256.
[Hartman 1971] Hartman, S.C. Glutaminases and gamma-glutamyltransferases (1971), The Enzymes, 3rd Ed. (Boyer, P. D. , ed. ), 4, 79-100.
[Roberts 1960] Roberts, E. Glutaminase (1960), The Enzymes, 2nd Ed (Boyer, P. D. , Lardy, H. , Myrbäck, K. , eds. ), 4, 285-300.
[Moriguchi 1994] Moriguchi, M.; Sakai, K.; Tateyama, R.; Furuta, Y.; Wakayama, M. Isolation and characterization of salt-tolerant glutaminases from marine Micrococcus luteus K-3 (1994), J. Ferment. Bioeng., 77, 621-625.
[Campos 1998] Campos, J.A.; Aledo, J.C.; del Castillo-Olivares, A.; del Valle, A.E.; de Castro, I.N.; Marquez, J. Involvement of essential cysteine and histidine residues in the activity of isolated glutaminase from tumour cells (1998), Biochim. Biophys. Acta, 1429, 275-283.
[Nelson 1992] Nelson, D.; Rumsey, W.L.; Erecinska, M. Glutamine catabolism by heart muscle. Properties of phosphate-activated glutaminase (1992), Biochem. J., 282, 559-564.
[Newcomb 1998] Newcomb, R.; Pierce, A.R.; Kano, T.; Meng, W.; Bosque-Hamilton, P.; Taylor, L.; Curthoys, N.; Lo, E.H. Characterization of mitochondrial glutaminase and amino acids at prolonged times after experimental focal cerebral ischemia (1998), Brain Res., 813, 103-111.
[Nandakumar 1999] Nandakumar, R.; Wakayama, M.; Nagano, Y.; Kawamura, T.; Sakai, K.; Moriguchi, M. Overexpression of salt-tolerant glutaminase from Micrococcus luteus K-3 in Escherichia coli and its purification (1999), Protein Expr. Purif., 15, 155-161.
[Michalik 1992] Michalik, M.; Nelson, J.; Erecinska, M. Glutamate production in islets of Langerhans: properties of phosphate-activated glutaminase (1992), Metabolism, 41, 1319-1326.
[Maity 1999] Maity, P.; Chakraborty, S.; Bhattacharya, P.; Sarkar, R. Isolation and purification of phosphate dependent glutaminase from sarcoma-180 tumor and its antineoplastic effects on murine model system (1999), J. Exp. Clin. Cancer Res., 18, 475-480.
[Chantawannakul 2003] Chantawannakul, P.; Yoshimune, K.; Shirakihara, Y.; Shiratori, A.; Wakayama, M.; Moriguchi, M. Crystallization and preliminary X-ray crystallographic studies of salt-tolerant glutaminase from Micrococcus luteus K-3 (2003), Acta Crystallogr. Sect. D, 59, 566-568.
[Sidel'nikova 2001] Sidel'nikova, L.I.; Evstigneeva, Z.G.; Solov'eva, N.A.; Shatilov, V.R. Characterization of glutaminase from Triticale (2001), Appl. Biochem. Microbiol., 37, 569-573.
[Huerta-Saquero 2004] Huerta-Saquero, A.; Calderon-Flores, A.; Diaz-Villasenor, A.; Du Pont, G.; Duran, S. Regulation of transcription and activity of Rhizobium etli glutaminase A (2004), Biochim. Biophys. Acta, 1673, 201-207.
[Weingand-Ziade 2003] Weingand-Ziade, A.; Gerber-Decombaz, C.; Affolter, M. Functional characterization of a salt- and thermotolerant glutaminase from Lactobacillus rhamnosus (2003), Enzyme Microb. Technol., 32, 862-867.
[Klein 2002] Klein, M.; Kaltwasser, H.; Jahns, T. Isolation of a novel, phosphate-activated glutaminase from Bacillus pasteurii (2002), FEMS Microbiol. Lett., 206, 63-67.
[Castell 2004] Castell, L.; Vance, C.; Abbott, R.; Marquez, J.; Eggleton, P. Granule localization of glutaminase in human neutrophils and the consequence of glutamine utilization for neutrophil activity (2004), J. Biol. Chem., 279, 13305-13310.
[Kenny 2003] Kenny, J.; Bao, Y.; Hamm, B.; Taylor, L.; Toth, A.; Wagers, B.; Curthoys, N.P. Bacterial expression, purification, and characterization of rat kidney-type mitochondrial glutaminase (2003), Protein Expr. Purif., 31, 140-148.
[Soda 1972] Soda, K.; Oshima, M.; Yamamoto, T. Purification and properties of isozymes of glutaminase from Pseudomonas aeruginosa (1972), Biochem. Biophys. Res. Commun., 46, 1278-1284.
[Lebedeva 1995] Lebedeva, Z.I.; Berezov, T.T. Molecular and catalytic properties of bacterial glutamin-(asparagin-)ase (1995), Vestn. Akad. Med. Nauk SSSR, 2, 57-61.
[Yoshimune 2006] Yoshimune, K.; Shirakihara, Y.; Shiratori, A.; Wakayama, M.; Chantawannakul, P.; Moriguchi, M. Crystal structure of a major fragment of the salt-tolerant glutaminase from Micrococcus luteus K-3 (2006), Biochem. Biophys. Res. Commun., 346, 1118-1124.
[Perez-Gomez 2005] Perez-Gomez, C.; Campos-Sandoval, J.A.; Alonso, F.J.; Segura, J.A.; Manzanares, E.; Ruiz-Sanchez, P.; Gonzalez, M.E.; Marquez, J.; Mates, J.M. Co-expression of glutaminase K and L isoenzymes in human tumour cells (2005), Biochem. J., 386, 535-542.
[Yoshimune 2004] Yoshimune, K.; Yamashita, R.; Masuo, N.; Wakayama, M.; Moriguchi, M. Digestion by serine proteases enhances salt tolerance of glutaminase in the marine bacterium Micrococcus luteus K-3 (2004), Extremophiles, 8, 441-446.
[Masuo 2005] Masuo, N.; Yoshimune, K.; Ito, K.; Matsushima, K.; Koyama, Y.; Moriguchi, M. Micrococcus luteus K-3-type glutaminase from Aspergillus oryzae RIB40 is salt-tolerant (2005), J. Biosci. Bioeng., 100, 576-578.
[Buschdorf 2006] Buschdorf, J.P.; Li Chew, L.; Zhang, B.; Cao, Q.; Liang, F.Y.; Liou, Y.C.; Zhou, Y.T.; Low, B.C. Brain-specific BNIP-2-homology protein Caytaxin relocalises glutaminase to neurite terminals and reduces glutamate levels (2006), J. Cell Sci., 119, 3337-3350.
[Romero-Gomez 2004] Romero-Gomez, M.; Ramos-Guerrero, R.; Grande, L.; de Teran, L.C.; Corpas, R.; Camacho, I.; Bautista, J.D. Intestinal glutaminase activity is increased in liver cirrhosis and correlates with minimal hepatic encephalopathy (2004), J. Hepatol., 41, 49-54.
[Wakayama 2005] Wakayama, M.; Yamagata, T.; Kamemura, A.; Bootim, N.; Yano, S.; Tachiki, T.; Yoshimune, K.; Moriguchi, M. Characterization of salt-tolerant glutaminase from Stenotrophomonas maltophilia NYW-81 and its application in Japanese soy sauce fermentation (2005), J. Ind. Microbiol. Biotechnol., 32, 383-390.
[Masson 2006] Masson, J.; Darmon, M.; Conjard, A.; Chuhma, N.; Ropert, N.; Thoby-Brisson, M.; Foutz, A.S.; Parrot, S.; Miller, G.M.; Jorisch, R.; Polan, J.; Hamon, M.; Hen, R.; Rayport, S. Mice lacking brain/kidney phosphate-activated glutaminase have impaired glutamatergic synaptic transmission, altered breathing, disorganized goal-directed behavior and die shortly after birth (2006), J. Neurosci., 26, 4660-4671.
[Romero-Gomez 2005] Romero-Gomez, M. Role of phosphate-activated glutaminase in the pathogenesis of hepatic encephalopathy (2005), Metab. Brain Dis., 20, 319-325.
[Marquez 2006] Marquez, J.; de la Oliva, A.R.; Mates, J.M.; Segura, J.A.; Alonso, F.J. Glutaminase: a multifaceted protein not only involved in generating glutamate (2006), Neurochem. Int., 48, 465-471.
[Yano 2006] Yano, S.; Kamemura, A.; Yoshimune, K.; Moriguchi, M.; Yamamoto, S.; Tachiki, T.; Wakayama, M. Analysis of essential amino acid residues for catalytic activity of glutaminase from Micrococcus luteus K-3 (2006), J. Biosci. Bioeng., 102, 362-364.
[Holten 2008] Holten, A.T.; Gundersen, V. Glutamine as a precursor for transmitter glutamate, aspartate and GABA in the cerebellum: a role for phosphate-activated glutaminase (2008), J. Neurochem., 104, 1032-1042.
[Kaufmann 2008] Kaufmann, Y.; Todorova, V.K.; Luo, S.; Klimberg, V.S. Glutamine affects glutathione recycling enzymes in a DMBA-induced breast cancer model (2008), Nutr. Cancer, 60, 518-525.
[Brown 2008] Brown, G.; Singer, A.; Proudfoot, M.; Skarina, T.; Kim, Y.; Chang, C.; Dementieva, I.; Kuznetsova, E.; Gonzalez, C.F.; Joachimiak, A.; Savchenko, A.; Yakunin, A.F. Functional and structural characterization of four glutaminases from Escherichia coli and Bacillus subtilis (2008), Biochemistry, 47, 5724-5735.
[Zhou 2008a] Zhou, J.X.; Zhou, J.; Yang, H.M.; Chen, M.; Huang, F. Characterization of two glutaminases from the filamentous cyanobacterium Anabaena sp. PCC 7120 (2008), FEMS Microbiol. Lett., 289, 241-249.
[Zhou 2008b] Zhou, J.; Zhou, J.; Yang, H.; Yan, C.; Huang, F. Characterization of a sodium-regulated glutaminase from cyanobacterium Synechocystis sp. PCC 6803 (2008), Sci. China C Life Sci., 51, 1066-1075.
[Jeon 2009] Jeon, J.; Lee, H.; So, J. Glutaminase activity of Lactobacillus reuteri KCTC3594 and expression of the activity in other Lactobacillus spp. by introduction of the glutaminase gene (2009), Afr. J. Microbiol. Res., 3, 605-609.
[Thongsanit 2009] Thongsanit, J.; Tanikawa, M.; Yano, S.; Tachiki, T.; Wakayama, M. Identification of glutaminase-producing lactic acid bacteria isolated from Nham, a traditional Thai fermented food and characterisation of glutaminase activity of isolated Weissella cibaria (2009), Ann. Microbiol., 59, 715-720.
[Jeon 2010] Jeon, J.M.; Lee, H.I.; Han, S.H.; Chang, C.S.; So, J.S. Partial purification and characterization of glutaminase from Lactobacillus reuteri KCTC3594 (2010), Appl. Biochem. Biotechnol., 162, 146-154.
[Jaisson 2009] Jaisson, S.; Veiga-da-Cunha, M.; Van Schaftingen, E. Molecular identification of omega-amidase, the enzyme that is functionally coupled with glutamine transaminases, as the putative tumor suppressor Nit2 (2009), Biochimie, 91, 1066-1071.
[Yoshimune 2010] Yoshimune, K.; Shirakihara, Y.; Wakayama, M.; Yumoto, I. Crystal structure of salt-tolerant glutaminase from Micrococcus luteus K-3 in the presence and absence of its product L-glutamate and its activator Tris (2010), FEBS J., 277, 738-748.
[Roberg 2010] Roberg, B.A.; Torgner, I.A.; Kvamme, E. Kinetics of a novel isoform of phosphate activated glutaminase (PAG) in SH-SY5Y neuroblastoma cells (2010), Neurochem. Res., 35, 875-880.
[Ali 2009] Ali, T.; Ali, N.; Mohamed, L. Glutamine amidohydrolase from Penicillium politans NRC 510 (2009), Pol. J. Food Nutr. Sci., 59, 211-217.
[Hu 2010] Hu, W.; Zhang, C.; Wu, R.; Sun, Y.; Levine, A.; Feng, Z. Glutaminase 2, a novel p53 target gene regulating energy metabolism and antioxidant function (2010), Proc. Natl. Acad. Sci. USA, 107, 7455-7460.
[Kita 2009] Kita, K.; Sato, M.; Suzuki, T.; Ochi, T. Structure-effect relationship in the down-regulation of glutaminase in cultured human cells by phenylarsenic compounds (2009), Toxicology, 258, 157-163.
[Prokop 2009] Prokop, M.; Czarnecka, J.; Milewska, M. Ngamma-alkyl derivatives of L-glutamine as inhibitors of glutamine-utilizing enzymes (2009), Z. Naturforsch. C, 64, 631-636.
[Kumar 2012] Kumar, L.; Singh, B.; Adhikari, D.K.; Mukherjee, J.; Ghosh, D. A temperature and salt-tolerant L-glutaminase from Gangotri region of uttarakhand himalaya: enzyme purification and characterization (2012), Appl. Biochem. Biotechnol., 166, 1723-1735.
[DeLaBarre 2011] DeLaBarre, B.; Gross, S.; Fang, C.; Gao, Y.; Jha, A.; Jiang, F.; Song J, J.; Wei, W.; Hurov, J.B. Full-length human glutaminase in complex with an allosteric inhibitor (2011), Biochemistry, 50, 10764-10770.
[List 2012] List, F.; Bocola, M.; Haeger, M.C.; Sterner, R. Constitutively active glutaminase variants provide insights into the activation mechanism of anthranilate synthase (2012), Biochemistry, 51, 2812-2818.
[Cassago 2012] Cassago, A.; Ferreira, A.P.; Ferreira, I.M.; Fornezari, C.; Gomes, E.R.; Greene, K.S.; Pereira, H.M.; Garratt, R.C.; Dias, S.M.; Ambrosio, A.L. Mitochondrial localization and structure-based phosphate activation mechanism of glutaminase C with implications for cancer metabolism (2012), Proc. Natl. Acad. Sci. USA, 109, 1092-1097.
[Thangavelu 2012] Thangavelu, K.; Pan, C.Q.; Karlberg, T.; Balaji, G.; Uttamchandani, M.; Suresh, V.; Schueler, H.; Low, B.C.; Sivaraman, J. Structural basis for the allosteric inhibitory mechanism of human kidney-type glutaminase (KGA) and its regulation by Raf-Mek-Erk signaling in cancer cell metabolism (2012), Proc. Natl. Acad. Sci. USA, 109, 7705-7710.
[Singh 2013] Singh, P.; Banik, R.M. Biochemical characterization and antitumor study of L-glutaminase from Bacillus cereus MTCC 1305 (2013), Appl. Biochem. Biotechnol., 171, 522-531.
[Ito 2013] Ito, K.; Hanya, Y.; Koyama, Y. Purification and characterization of a glutaminase enzyme accounting for the majority of glutaminase activity in Aspergillus sojae under solid-state culture (2013), Appl. Microbiol. Biotechnol., 97, 8581-8590.
[Thomas 2013] Thomas, A.G.; Rojas, C.; Tanega, C.; Shen, M.; Simeonov, A.; Boxer, M.B.; Auld, D.S.; Ferraris, D.V.; Tsukamoto, T.; Slusher, B.S. Kinetic characterization of ebselen, chelerythrine and apomorphine as glutaminase inhibitors (2013), Biochem. Biophys. Res. Commun., 438, 243-248.
[Ye 2013] Ye, M.; Liu, X.; Zhao, L. Production of a novel salt-tolerant L-glutaminase from Bacillus amyloliquefaciens using agro-industrial residues and its application in chinese soy sauce fermentation (2013), Biotechnology, 12, 25-35.
[Shukla 2012] Shukla, K.; Ferraris, D.V.; Thomas, A.G.; Stathis, M.; Duvall, B.; Delahanty, G.; Alt, J.; Rais, R.; Rojas, C.; Gao, P.; Xiang, Y.; Dang, C.V.; Slusher, B.S.; Tsukamoto, T. Design, synthesis, and pharmacological evaluation of bis-2-(5-phenylacetamido-1,2,4-thiadiazol-2-yl)ethyl sulfide (BPTES) analogs as glutaminase inhibitors (2012), J. Med. Chem., 55, 10551-10563.
[Katt 2012] Katt, W.P.; Ramachandran, S.; Erickson, J.W.; Cerione, R.A. Dibenzophenanthridines as inhibitors of glutaminase C and cancer cell proliferation (2012), Mol. Cancer Ther., 11, 1269-1278.
[Lee 2014] Lee, Y.Z.; Yang, C.W.; Chang, H.Y.; Hsu, H.Y.; Chen, I.S.; Chang, H.S.; Lee, C.H.; Lee, J.C.; Kumar, C.R.; Qiu, Y.Q.; Chao, Y.S.; Lee, S.J. Discovery of selective inhibitors of glutaminase-2, which inhibit mTORC1, activate autophagy and inhibit proliferation in cancer cells (2014), Oncotarget, 5, 6087-6101.
[Thangavelu 2014] Thangavelu, K.; Chong, Q.Y.; Low, B.C.; Sivaraman, J. Structural basis for the active site inhibition mechanism of human kidney-type glutaminase (KGA) (2014), Sci. Rep., 4, 3827.
[Dutta 2015] Dutta, S.; Ghosh, S.; Pramanik, S. L-asparaginase and L-glutaminase from Aspergillus fumigatus WL002 Production and some physicochemical properties (2015), Appl. Biochem. Microbiol., 51, 425-431 .
[Bazaraa 2016] Bazaraa, W.; Alian, A.; El-Shimi, N.; Mohamed, R. Purification and characterization of extracellular glutaminase from Aspergillus oryzae NRRL 32567 (2016), Biocatal. Agricult. Biotechnol., 6, 76-81 .
[Desai 2016] Desai, S.; Chopra, S.; Hungund, B. Production, purification and characterization of L-glutaminase from Streptomyces sp. isolated from soil (2016), J. Appl. Pharm. Sci., 6, 100-105 .
[Abu-Tahon 2019] Abu-Tahon, M.A.; Isaac, G.S. Purification, characterization and anticancer efficiency of L-glutaminase from Aspergillus flavus (2019), J. Gen. Appl. Microbiol., 65, 284-292 .
[Maggi 2015] Maggi, M.; Chiarelli, L.R.; Valentini, G.; Scotti, C. Engineering of Helicobacter pylori L-asparaginase characterization of two functionally distinct groups of mutants (2015), PLoS ONE, 10, e0117025 .
[More 2018] More, S.; Swamy, R.; Mohan, N.; Navyashree, M.; Janardhan, B.; Niyonzima, F. Purification and characterization of anti-cancer L-glutaminase of Bacillus cereus strain LC13 (2018), Proc. Natl. Acad. Sci. India: Sect. B Biol. Sci., 88, 695-705 .
[Shah 2019] Shah, L.; Nadeem, M.; Khan, J.; Zeyadi, M.; Zamzami, M.; Mohammed, K. Recombinant L-glutaminase obtained from Geobacillus thermodenitrificans DSM-465 characterization and in silico elucidation of conserved structural domains (2019), RSC Adv., 9, 4258-4267 .